Causal activity model. Organism: Saccharomyces cerevisiae S288C.

1. L-tryptophan:phenylpyruvate transaminase activity, enabled by ARO9 [automatically integrated combinatorial: GO_REF:0000123]
   keto-phenylpyruvate + L-tryptophan zwitterion => 3-(indol-3-yl)pyruvate + L-phenylalanine zwitterion [GO_REF:0000123]
   occurs in: cytosol [GO_REF:0000123]
   part of: L-tryptophan catabolic process [GO_REF:0000123]
   provides input for step 6 (ARO10 indolepyruvate decarboxylase activity) [automatically integrated combinatorial: GO_REF:0000123]; step 5 (PDC6 indolepyruvate decarboxylase activity) [automatically integrated combinatorial: GO_REF:0000123]; step 4 (PDC5 indolepyruvate decarboxylase activity) [automatically integrated combinatorial: GO_REF:0000123]; step 3 (PDC1 indolepyruvate decarboxylase activity) [automatically integrated combinatorial: GO_REF:0000123]

2. L-tryptophan:2-oxoglutarate transaminase activity, enabled by ARO8 [automatically integrated combinatorial: GO_REF:0000123]
   L-glutamate(1-) + L-tryptophan zwitterion => 2-oxoglutarate(2-) + 3-(indol-3-yl)pyruvate [GO_REF:0000123]
   occurs in: cytosol [GO_REF:0000123]
   part of: L-tryptophan catabolic process [GO_REF:0000123]
   provides input for step 6 (ARO10 indolepyruvate decarboxylase activity) [automatically integrated combinatorial: GO_REF:0000123]; step 5 (PDC6 indolepyruvate decarboxylase activity) [automatically integrated combinatorial: GO_REF:0000123]; step 4 (PDC5 indolepyruvate decarboxylase activity) [automatically integrated combinatorial: GO_REF:0000123]; step 3 (PDC1 indolepyruvate decarboxylase activity) [automatically integrated combinatorial: GO_REF:0000123]

3. indolepyruvate decarboxylase activity, enabled by PDC1 [automatically integrated combinatorial: GO_REF:0000123]
   3-(indol-3-yl)pyruvate + hydron => indol-3-ylacetaldehyde + carbon dioxide [GO_REF:0000123]
   occurs in: cytosol [GO_REF:0000123]
   part of: L-tryptophan catabolic process [GO_REF:0000123]
   provides input for step 12 (ADH3 indole-3-acetaldehyde reductase (NADH) activity) [automatically integrated combinatorial: GO_REF:0000123]; step 11 (ADH2 indole-3-acetaldehyde reductase (NADH) activity) [automatically integrated combinatorial: GO_REF:0000123]; step 10 (ADH1 indole-3-acetaldehyde reductase (NADH) activity) [automatically integrated combinatorial: GO_REF:0000123]; step 9 (ADH4 indole-3-acetaldehyde reductase (NADH) activity) [automatically integrated combinatorial: GO_REF:0000123]; step 8 (ADH5 indole-3-acetaldehyde reductase (NADH) activity) [automatically integrated combinatorial: GO_REF:0000123]; step 7 (SFA1 indole-3-acetaldehyde reductase (NADH) activity) [automatically integrated combinatorial: GO_REF:0000123]

4. indolepyruvate decarboxylase activity, enabled by PDC5 [automatically integrated combinatorial: GO_REF:0000123]
   3-(indol-3-yl)pyruvate + hydron => indol-3-ylacetaldehyde + carbon dioxide [GO_REF:0000123]
   occurs in: cytosol [GO_REF:0000123]
   part of: L-tryptophan catabolic process [GO_REF:0000123]
   provides input for step 12 (ADH3 indole-3-acetaldehyde reductase (NADH) activity) [automatically integrated combinatorial: GO_REF:0000123]; step 11 (ADH2 indole-3-acetaldehyde reductase (NADH) activity) [automatically integrated combinatorial: GO_REF:0000123]; step 10 (ADH1 indole-3-acetaldehyde reductase (NADH) activity) [automatically integrated combinatorial: GO_REF:0000123]; step 9 (ADH4 indole-3-acetaldehyde reductase (NADH) activity) [automatically integrated combinatorial: GO_REF:0000123]; step 8 (ADH5 indole-3-acetaldehyde reductase (NADH) activity) [automatically integrated combinatorial: GO_REF:0000123]; step 7 (SFA1 indole-3-acetaldehyde reductase (NADH) activity) [automatically integrated combinatorial: GO_REF:0000123]

5. indolepyruvate decarboxylase activity, enabled by PDC6 [automatically integrated combinatorial: GO_REF:0000123]
   3-(indol-3-yl)pyruvate + hydron => indol-3-ylacetaldehyde + carbon dioxide [GO_REF:0000123]
   occurs in: cytosol [GO_REF:0000123]
   part of: L-tryptophan catabolic process [GO_REF:0000123]
   provides input for step 12 (ADH3 indole-3-acetaldehyde reductase (NADH) activity) [automatically integrated combinatorial: GO_REF:0000123]; step 11 (ADH2 indole-3-acetaldehyde reductase (NADH) activity) [automatically integrated combinatorial: GO_REF:0000123]; step 10 (ADH1 indole-3-acetaldehyde reductase (NADH) activity) [automatically integrated combinatorial: GO_REF:0000123]; step 9 (ADH4 indole-3-acetaldehyde reductase (NADH) activity) [automatically integrated combinatorial: GO_REF:0000123]; step 8 (ADH5 indole-3-acetaldehyde reductase (NADH) activity) [automatically integrated combinatorial: GO_REF:0000123]; step 7 (SFA1 indole-3-acetaldehyde reductase (NADH) activity) [automatically integrated combinatorial: GO_REF:0000123]

6. indolepyruvate decarboxylase activity, enabled by ARO10 [automatically integrated combinatorial: GO_REF:0000123]
   hydron + 3-(indol-3-yl)pyruvate => carbon dioxide + indol-3-ylacetaldehyde [GO_REF:0000123]
   occurs in: cytosol [GO_REF:0000123]
   part of: L-tryptophan catabolic process [GO_REF:0000123]
   provides input for step 12 (ADH3 indole-3-acetaldehyde reductase (NADH) activity) [automatically integrated combinatorial: GO_REF:0000123]; step 11 (ADH2 indole-3-acetaldehyde reductase (NADH) activity) [automatically integrated combinatorial: GO_REF:0000123]; step 10 (ADH1 indole-3-acetaldehyde reductase (NADH) activity) [automatically integrated combinatorial: GO_REF:0000123]; step 9 (ADH4 indole-3-acetaldehyde reductase (NADH) activity) [automatically integrated combinatorial: GO_REF:0000123]; step 8 (ADH5 indole-3-acetaldehyde reductase (NADH) activity) [automatically integrated combinatorial: GO_REF:0000123]; step 7 (SFA1 indole-3-acetaldehyde reductase (NADH) activity) [automatically integrated combinatorial: GO_REF:0000123]

7. indole-3-acetaldehyde reductase (NADH) activity, enabled by SFA1 [automatically integrated combinatorial: GO_REF:0000123]
   indol-3-ylacetaldehyde + hydron + NADH(2-) => tryptophol + NAD(1-) [GO_REF:0000123]
   occurs in: cytosol [GO_REF:0000123]
   part of: L-tryptophan catabolic process [GO_REF:0000123]

8. indole-3-acetaldehyde reductase (NADH) activity, enabled by ADH5 [automatically integrated combinatorial: GO_REF:0000123]
   indol-3-ylacetaldehyde + NADH(2-) + hydron => tryptophol + NAD(1-) [GO_REF:0000123]
   occurs in: cytosol [GO_REF:0000123]
   part of: L-tryptophan catabolic process [GO_REF:0000123]

9. indole-3-acetaldehyde reductase (NADH) activity, enabled by ADH4 [automatically integrated combinatorial: GO_REF:0000123]
   indol-3-ylacetaldehyde + NADH(2-) + hydron => NAD(1-) + tryptophol [GO_REF:0000123]
   occurs in: cytosol [GO_REF:0000123]
   part of: L-tryptophan catabolic process [GO_REF:0000123]

10. indole-3-acetaldehyde reductase (NADH) activity, enabled by ADH1 [automatically integrated combinatorial: GO_REF:0000123]
   indol-3-ylacetaldehyde + NADH(2-) + hydron => NAD(1-) + tryptophol [GO_REF:0000123]
   occurs in: cytosol [GO_REF:0000123]
   part of: L-tryptophan catabolic process [GO_REF:0000123]

11. indole-3-acetaldehyde reductase (NADH) activity, enabled by ADH2 [automatically integrated combinatorial: GO_REF:0000123]
   indol-3-ylacetaldehyde + NADH(2-) + hydron => NAD(1-) + tryptophol [GO_REF:0000123]
   occurs in: cytosol [GO_REF:0000123]
   part of: L-tryptophan catabolic process [GO_REF:0000123]

12. indole-3-acetaldehyde reductase (NADH) activity, enabled by ADH3 [automatically integrated combinatorial: GO_REF:0000123]
   hydron + indol-3-ylacetaldehyde + NADH(2-) => tryptophol + NAD(1-) [GO_REF:0000123]
   occurs in: cytosol [GO_REF:0000123]
   part of: L-tryptophan catabolic process [GO_REF:0000123]

Gene products: ADH1, ADH2, ADH3, ADH4, ADH5, ARO10, ARO8, ARO9, PDC1, PDC5, PDC6, SFA1

Model: tryptophan degradation